Pathway figure: Biosynthetic strategy for the production of ncAAs via PLP-dependent enzymes
Paper: Modular multi-enzyme cascades enable green and sustainable synthesis of non-canonical amino acids from glycerol. Shuai Xu, et al. Nat Commun. 2025;16(NA). PMC12397247, F1

Caption: a Biocatalytic approaches to synthesize ncAAs with C–C side chains. b The reaction mechanism by which PLP-dependent enzymes directly attach the desired side chains to the amino acid backbone for the synthesis of ncAAs. c Biocatalytic approaches to synthesize ncAAs with C–S side chains. d A substrate promiscuity enzyme is employed to design a multi-enzyme cascade pathway, starting from glycerol, to produce ncAAs with C–S, C–Se, and C–N side chains. e Bioactive molecules with a ncAA motif, shown in purple. TPL tyrosine phenol-lyase, TrpB tryptophan synthase, CysM Cysteine synthase B
